A KEGG ortholog group

## Pathways
Kaposi sarcoma-associated herpesvirus infection (map05167)
Viral carcinogenesis (map05203)

## Networks
Kaposi sarcoma-associated herpesvirus (KSHV) (nt06164)
MHC presentation (cancer) (nt06229)
KSHV MIR1/2 to antigen processing and presentation by MHC class I molecules (N00184)
KSHV MIR2 to cell surface molecule-endocytosis (N00185)

## Functional classification
KEGG Orthology (KO) > Brite Hierarchies > Viral protein families > Viral proteins
Enzymes > 2. Transferases > 2.3  Acyltransferases > 2.3.2  Aminoacyltransferases > 2.3.2.36  RING-type E3 ubiquitin transferase (cysteine targeting)
Viral proteins > dsDNA viruses > Kaposi's sarcoma-associated herpesvirus (Human herpesvirus 8)

Name of this ortholog: KSHV E3 ubiquitin-protein ligase MIR2
KEGG ortholog K21666
Symbol: MIR2, K5
EC: 2.3.2.36

## References
Haque M et al. Identification and analysis of the K5 gene of Kaposi's sarcoma-associated herpesvirus. J Virol 74:2867-75 (2000) doi:10.1128/JVI.74.6.2867-2875.2000
